microRNA: hsa-miR-1290
Species: Homo sapiens
Database: DIANA-TarBase

Experimentally supported targets (66):
- TUBGCP3 (tubulin gamma complex component 3)
- MDM2 (MDM2 proto-oncogene)
- SRGN (serglycin)
- TESPA1 (thymocyte expressed, positive selection associated 1)
- TSPYL1 (TSPY like 1)
- CYTH4 (cytohesin 4)
- ALG13 (ALG13 UDP-N-acetylglucosaminyltransferase subunit)
- SLAIN1 (SLAIN family member 1)
- CAPZB (capping actin protein of muscle Z-line subunit beta)
- AKT2 (AKT serine/threonine kinase 2)
- FCHSD2 (FCH and double SH3 domains 2)
- CLTC (clathrin heavy chain)
- SYNPO (synaptopodin)
- PRKAA1 (protein kinase AMP-activated catalytic subunit alpha 1)
- SF3A3 (splicing factor 3a subunit 3)
- BTBD7 (BTB domain containing 7)
- PRKAG2 (protein kinase AMP-activated non-catalytic subunit gamma 2)
- CCNG2 (cyclin G2)
- ZNF217 (zinc finger protein 217)
- CSNK2A2 (casein kinase 2 alpha 2)
- ZNF197 (zinc finger protein 197)
- COPA (coat protein complex I subunit alpha)
- FADS1 (fatty acid desaturase 1)
- WIPF1 (WAS/WASL interacting protein family member 1)
- PHIP (PHIP subunit of CUL4-Ring ligase complex)
- KTI12 (KTI12 chromatin associated homolog)
- DNAJB9 (DnaJ heat shock protein family (Hsp40) member B9)
- STK38 (serine/threonine kinase 38)
- SMIM13 (small integral membrane protein 13)
- AKAP11 (A-kinase anchoring protein 11)
- ROCK1 (Rho associated coiled-coil containing protein kinase 1)
- HUWE1 (HECT, UBA and WWE domain containing E3 ubiquitin protein ligase 1)
- PPP6R3 (protein phosphatase 6 regulatory subunit 3)
- SKAP2 (src kinase associated phosphoprotein 2)
- ZNF292 (zinc finger protein 292)
- SREK1 (splicing regulatory glutamic acid and lysine rich protein 1)
- SARM1 (sterile alpha and TIR motif containing 1)
- CNOT1 (CCR4-NOT transcription complex subunit 1)
- DUSP14 (dual specificity phosphatase 14)
- CYTH1 (cytohesin 1)
- MARCHF6 (membrane associated ring-CH-type finger 6)
- MID1IP1 (MID1 interacting protein 1)
- IL21R (interleukin 21 receptor)
- BMPR2 (bone morphogenetic protein receptor type 2)
- ZNF254 (zinc finger protein 254)
- TMED7 (transmembrane p24 trafficking protein 7)
- IRF2BP2 (interferon regulatory factor 2 binding protein 2)
- NFRKB (nuclear factor related to kappaB binding protein)
- MMS22L (MMS22 like, DNA repair protein)
- DUSP7 (dual specificity phosphatase 7)
- GTF3C3 (general transcription factor IIIC subunit 3)
- RABGAP1 (RAB GTPase activating protein 1)
- TRIM33 (tripartite motif containing 33)
- UTRN (utrophin)
- SLC16A9 (solute carrier family 16 member 9)
- VPS26C (VPS26 endosomal protein sorting factor C)
- REV3L (REV3 like, DNA directed polymerase zeta catalytic subunit)
- NFU1 (NFU1 iron-sulfur cluster scaffold)
- CPEB2 (cytoplasmic polyadenylation element binding protein 2)
- SH3KBP1 (SH3 domain containing kinase binding protein 1)
- LNPEP (leucyl and cystinyl aminopeptidase)
- C6orf47 (chromosome 6 open reading frame 47)
- TMEM167A (transmembrane protein 167A)
- ITGB8 (integrin subunit beta 8)
- YTHDF3 (YTH N6-methyladenosine RNA binding protein F3)
- ADH5 (alcohol dehydrogenase 5 (class III), chi polypeptide)
